Causal activity model. Organism: Danio rerio.

1. activity of atxn7 [mutant phenotype: PMID 30445451]
   is causally upstream of or within retina morphogenesis in camera-type eye [mutant phenotype: PMID 30445451]

Gene products: atxn7

Model: ZDB-PUB-181118-1 atxn7 retina morphogenesis